2-Hydroxyflavanones (cpd36153) in ModelSEED biochemistry

formula C15H6O5R6, charge 0; SMILES *c1c(*)c(*)c(C2(O)Oc3cc(O)cc(O)c3C(=O)C2*)c(*)c1*

MetaCyc 2-Hydroxyflavanones

Formed in:
- O2 + Reduced flavin + FLAVANONES <=> H2O + Flavin + 2-Hydroxyflavanones (rxn46776)
Consumed in:
- UDP-glucose + 2-Hydroxyflavanones <=> UDP + H+ + 3-C-gluc-tautomer-2-hydroxyflavanones (rxn40749, EC 2.4.1.dc)
- 2-Hydroxyflavanones <=> Open-tautomer-2-hydroxyflavanones (rxn47644)